IMP biosynthesis via de novo pathway in Rickettsia africae (strain ESF-5)

Class: Purine metabolism

Sub-pathway: 5-amino-1-(5-phospho-D-ribosyl)imidazole-4-carboxamide from 5-amino-1-(5-phospho-D-ribosyl)imidazole-4-carboxylate
Step 1 of 2: Phosphoribosylaminoimidazole-succinocarboxamide synthase, gene purC (RAF_ORF0274), UniProt C3PMR4, EC 6.3.2.6
  5-amino-1-(5-phospho-D-ribosyl)imidazole-4-carboxylate + L-aspartate + ATP = (2S)-2-[5-amino-1-(5-phospho-beta-D-ribosyl)imidazole-4-carboxamido]succinate + ADP + phosphate + 2 H(+) [RHEA:22628]
  Evidence for the pathway: by sequence model
